(R)-3-Hydroxyoctanoyl-[acyl-carrier protein] (cpd11483) in ModelSEED biochemistry

formula C19H36N2O9PRS, charge -2, mass 499.0; SMILES *SC(=O)C[C@H](O)CCCCC

Synonyms: (3R)-3-Hydroxyoctanoyl-[acyl-carrier protein]

KEGG C04620; BiGG 3hoctACP

Consumed in:
- (R)-3-Hydroxyoctanoyl-[acyl-carrier protein] <=> H2O + (2E)-Octenoyl-[acp] (rxn05334, EC 2.3.1.85, 2.3.1.86)
- NADP + (R)-3-Hydroxyoctanoyl-[acyl-carrier protein] <=> NADPH + H+ + 3-oxooctanoyl-acp (rxn05341, EC 1.1.1.100, 2.3.1.85)
- CoA + (R)-3-Hydroxyoctanoyl-[acyl-carrier protein] <=> ACP + (R)-Hydroxyoctanoyl-CoA (rxn12758)